A microbial biotransformation rule
Aerobic Likelihood: Neutral
EAWAG-BBD Reaction(s):
- 4,5-Chrysenedicarboxylate ([O-]C(=O)c1cccc2ccc3c4ccccc4cc(C([O-])=O)c3c12) + H+ => Chrysene-4-carboxylate ([O-]C(=O)c1cc2ccccc2c2ccc3ccccc3c12) + CO2; catalysed by 4,5-chrysene-dicarboxylic acid decarboxylase (EC 4.1.1.-); reference: Moody JD, Freeman JP, Fu PP, Cerniglia CE. Appl Environ Microbiol (2004) 70(1): 340-5.
- 4,5-Chrysenedicarboxylate ([O-]C(=O)c1cccc2ccc3c4ccccc4cc(C([O-])=O)c3c12) + H+ => Chrysene-5-carboxylate ([O-]C(=O)c1cccc2ccc3c4ccccc4ccc3c12) + CO2; catalysed by 4,5-chrysene-dicarboxylic acid decarboxylase (EC 4.1.1.-); reference: Moody JD, Freeman JP, Fu PP, Cerniglia CE. Appl Environ Microbiol (2004) 70(1): 340-5.
- 3,4-Dihydroxyphthalate (Oc1ccc(C([O-])=O)c(C([O-])=O)c1O) + H+ => 2,3-Dihydroxybenzoate (Oc1cccc(C([O-])=O)c1O) + CO2; catalysed by 3,4-dihydroxyphthalate decarboxylase (EC 4.1.1.-); reference: Eaton RW, Ribbons DW. Arch Microbiol (1982) 132(2): 185-8.
- 3,4-Dihydroxyphthalate (Oc1ccc(C([O-])=O)c(C([O-])=O)c1O) + H+ => 3,4-Dihydroxybenzoate (Oc1ccc(cc1O)C([O-])=O) + CO2; catalysed by 3,4-dihydroxyphthalate 2-decarboxylase (EC 4.1.1.-); reference: Eaton RW. J Bacteriol (2001) 183(12): 3689-703.
- 4,5-Dihydroxyphthalate (Oc1cc(C([O-])=O)c(cc1O)C([O-])=O) + H+ => 3,4-Dihydroxybenzoate (Oc1ccc(cc1O)C([O-])=O) + CO2; catalysed by 4,5-dihydroxyphthalate decarboxylase (EC 4.1.1.55); reference: Nakazawa T, Hayashi E. J Bacteriol (1977) 131(1): 42-8.
- 4-Hydroxyphthalate (Oc1ccc(C([O-])=O)c(c1)C([O-])=O) + H+ => 3-Hydroxybenzoate (Oc1cccc(c1)C([O-])=O) + CO2; catalysed by 4,5-dihydroxyphthalate decarboxylase (EC 4.1.1.55); reference: Nakazawa T, Hayashi E. Appl Environ Microbiol (1978) 36(2): 264-9.
- Naphthalene-1,8-dicarboxylate ([O-]C(=O)c1cccc2cccc(C([O-])=O)c12) + H+ => 1-Naphthoic acid ([O-]C(=O)c1cccc2ccccc12) + CO2; catalysed by naphthalene-1,8-dicarboxylate decarboxylase (EC 4.1.1.-); reference: Poonthrigpun S, Pattaragulwanit K, Paengthai S, Kriangkripipat T, Juntongjin K, Thaniyavarn S, Petsom A, Pinphanichakarn P. Appl Environ Microbiol (2006) 72(9): 6034-9.
- Phenanthrene-4,5-dicarboxylate ([O-]C(=O)c1cccc2ccc3cccc(C([O-])=O)c3c12) + H+ => Phenanthrene-4-carboxylate ([O-]C(=O)c1cccc2ccc3ccccc3c12) + CO2; catalysed by phenanthrene-4,5-dicarboxylate decarboxylase (EC 4.1.1.-); reference: Vila J, Lopez Z, Sabate J, Minguillon C, Solanas AM, Grifoll M. Appl Environ Microbiol (2001) 67(12): 5497-505.
Similarities:
bt0051: 2- or 3- substituted Carboxylate --> RH + CO2
Enzymes whose known reactions match this rule in silico (enviLink):  (EC 4.1.1.-); 4,5-dihydroxyphthalate decarboxylase (EC 4.1.1.55); 3,4-dihydroxyphthalate decarboxylase (EC 4.1.1.69).

Rule bt0349: Aromatic dicarboxylate -> Aromatic carboxylate + CO2.